# homeobox protein engrailed
KEGG ortholog K09319
Symbol: EN

Pathways
* Hedgehog signaling pathway - fly (map04341)

Diseases
* ENDOVE syndrome (H02786)

Functional classification
* KEGG Orthology (KO) > Brite Hierarchies > Protein families: genetic information processing > Transcription factors
* Transcription factors > Eukaryotic type > Helix-turn-helix > Homeo domain ANTP: NKL

Genes in model organisms
* Homo sapiens (human): EN1, EN2
* Mus musculus (house mouse): En1, En2
* Drosophila melanogaster (fruit fly): en
* Caenorhabditis elegans (nematode): ceh-16
* Rattus norvegicus (rat): En2, En1
* Danio rerio (zebrafish): en2b, en2a, en1b

References
* Logan C et al. Cloning and sequence comparison of the mouse, human, and chicken engrailed genes reveal potential functional domains and regulatory regions. Dev Genet 13:345-58 (1992) PMID:1363401
